A KEGG ortholog group

Pathways
  Protein processing in endoplasmic reticulum (map04141)

Name of this ortholog: B-cell receptor-associated protein 29
KEGG ortholog K28771
Symbol: BCAP29

Genes in model organisms
  Homo sapiens (human): DUS4L-BCAP29, BCAP29
